Candidate Homo sapiens genes, from OCR of the figure and alias matching: CTNNB1, BRCA1, BRCA2, APC, ABCB1

Caption: DNA Damage Repair Defects and CSC-Associated Pathways Driving Drug Resistance in Cervical Cancer and Their Targeted Intervention Strategies. Note: The left panel highlights the relationship between DNA damage repair and drug resistance in cervical cancer cells. BRCA1/2 mutations impair the functions of homologous recombination repair (HRR)-related factors RAD51C and RAD51D, rendering cells more dependent on poly(ADP-ribose) polymerase (PARP). Active PARP promotes DNA repair, while PARP inhibitors (PARPi) inactivate PARP, leading to DNA damage accumulation and apoptosis. However, in the context of HRR deficiency, some cells may develop PARPi resistance, ultimately reducing therapeutic efficacy. The right panel depicts mechanisms by which CSCs and cervical cancer cells evade therapy under chemoradiotherapy pressure. CSCs survive by enhancing self-renewal, sustaining unlimited proliferation, evading immune surveillance, and increasing drug resistance. Key pathways such as Wnt/β-catenin and Notch/Hedgehog are highlighted for their central roles in maintaining CSC survival, promoting tumor drug resistance through transcriptional and behavioral regulation. Targeted strategies are illustrated below, including Wnt/β-catenin inhibitors (e.g., XAV939, ICG-001) to suppress β-catenin activation and Notch/Hedgehog inhibitors (e.g., γ-secretase inhibitors, Vismodegib) to reduce resistance-related gene expression
Paper: Precision delivery of estrogen receptor antagonists using bioorthogonal chemistry-based intelligent nanocarriers to overcome cervical cancer drug resistance. Xue Yang, et al. Mater Today Bio. 2025 Oct;34(NA). PMC12446764, F8
Pathway figure: DNA Damage Repair Defects and CSC-Associated Pathways Driving Drug Resistance in Cervical Cancer and Their Targeted Intervention Strategies
